2-(3'-methoxyphenyl)-6-pyrrolidinyl-4-quinazolinone
Rattus norvegicus, Comparative Toxicogenomics Database, MeSH C416653

2-(3'-methoxyphenyl)-6-pyrrolidinyl-4-quinazolinone results in decreased activity of protein:
- Vegfa (PMID 23523585)
